PYCR1 (Homo sapiens): relations recorded in HumanCyc
The pairs below are inferred automatically from reactions and complexes. Any citations are for those, not for the pair itself.

PYCR1 catalyses a step that follows the step catalysed by PRODH [PMID 1730675, 9514741, 10192398, 11280728, 15662599, 16600630 and 5 more].
PYCR1 catalyses a step that precedes the step catalysed by EPRS1 [PMID 1556743, 1730675, 1988429, 2227938, 3290852, 8188258 and 1 more]; PARS2 [PMID 1730675, 9514741, 15779907, 16600630, 16730026, 19648921 and 2 more]; PRODH [PMID 1730675, 11280728, 16600630, 22333530].